irx1a (ZFIN:ZDB-GENE-040707-1)
Organism: Danio rerio
Type: Gene Ontology causal activity model

Annotated activities:
- irx1a acts causally upstream of or within embryonic pectoral fin morphogenesis [mutant phenotype: PMID 15497138]
- irx1a acts causally upstream of or within retina morphogenesis in camera-type eye [mutant phenotype: PMID 21046643]
- irx1a acts causally upstream of or within central nervous system development [mutant phenotype: PMID 15497138]
- irx1a acts causally upstream of or within retina development in camera-type eye [mutant phenotype: PMID 16457994]
- irx1a acts causally upstream of or within nervous system development [direct assay: PMID 15242793]
- irx1a acts causally upstream of or within inner ear morphogenesis [mutant phenotype: PMID 15497138]
- irx1a acts causally upstream of or within central nervous system neuron differentiation [mutant phenotype: PMID 17685478]
- irx1a acts causally upstream of or within embryonic camera-type eye development [mutant phenotype: PMID 15497138]
- irx1a acts causally upstream of or within eye photoreceptor cell development [mutant phenotype: PMID 16457994]